# Lipid-binding
Organism: Homo sapiens
Source: UniProt keyword, keyword

Members (271):
ACBD4, ACBD5, ACBD6, ACBD7, ALB, ALOX15, ALOX15B, AMER1, AMER2, AMER3, AP2A2, AP2M1, APOD, APOE, AR, ARHGAP35, ARHGAP9, ARHGEF5, ATP13A2, ATP5MC1, ATP5MC2, ATP5MC3, BAIAP2L2, BPIFA1, BTK, C2CD2L, C2CD5, CADPS, CADPS2, CAVIN2, CD1C, CD1E, CD300LF, CD81, CDK5R2, CERT1, CGAS, CHMP4A, CLINT1, CLVS1, CLVS2, COMMD1, COQ9, CPTP, CYP21A2, CYTH1, CYTH2, CYTH3, CYTH4, DBI
DENND1A, DEPTOR, DNM1L, DOK7, DYSF, EPDR1, EPN1, EPN2, EPN3, ERLIN1, ESR1, ESR2, ESYT1, ESYT2, ESYT3, FABP1, FABP12, FABP2, FABP3, FABP4, FABP5, FABP5P3, FABP6, FABP7, FABP9, FCHSD1, FCHSD2, FER, FERMT2, FES, FFAR1, FFAR2, FFAR3, FFAR4, FNBP1, FNBP1L, FRMPD4, FZD5, GBF1, GOLPH3, GOLPH3L, GPIHBP1, GPR119, GPR155, GRAMD1A, GRAMD1B, GRAMD1C, GRAMD2A, GRB7, GRK5
GSDMD, INSIG1, INSIG2, IQSEC1, KCNH1, KIF16B, LPAR1, LPAR4, MAG, MANF, MARK1, MARK2, MCF2L, MCOLN1, MCOLN3, MELK, MREG, MTTP, MYO1E, MYO1G, NCF1, NCF4, NF1, NFE2L1, NGF, NME4, NOXO1, NR3C1, NR3C2, NR5A1, NR5A2, NSFL1C, NUMA1, OBSCN, OGT, OMA1, OPA1, OSBP, OSBP2, OSBPL10, OSBPL11, OSBPL1A, OSBPL2, OSBPL3, OSBPL5, OSBPL6, OSBPL7, OSBPL8, OSBPL9, PACSIN1
PACSIN2, PACSIN3, PAQR5, PAQR6, PAQR7, PAQR8, PAQR9, PARD3, PASK, PCTP, PDIA2, PDZD8, PEBP1, PFN3, PFN4, PGR, PGRMC1, PGRMC2, PITPNA, PITPNB, PITPNC1, PITPNM2, PITPNM3, PLA2G4A, PLEKHA1, PLEKHA2, PLEKHA3, PLEKHA4, PLEKHA8, PMP2, PPARA, PPP5C, PRAM1, PRAP1, PSD4, PTEN, RACGAP1, RASGRP4, RPH3A, RPS6KC1, RS1, RTN4R, RUBCNL, RUFY1, S100A13, SAP30L, SCAP, SCP2, SCUBE2, SDCBP
SDCBP2, SEC14L2, SEC14L3, SEC14L4, SERPINA6, SH3GL1, SH3GL2, SH3GL3, SH3GLB1, SHBG, SNX1, SNX10, SNX11, SNX12, SNX13, SNX15, SNX16, SNX17, SNX18, SNX19, SNX2, SNX20, SNX21, SNX22, SNX24, SNX27, SNX3, SNX4, SNX5, SNX6, SNX7, SNX8, SNX9, SPART, SPATA18, SPRR2A, STAR, STARD10, STARD3, STARD4, STARD5, STARD6, STOML2, SULT1E1, TEC, TECPR1, TEX2, TIAM1, TNS2, TRAF2
TREM2, TRIP10, TRPV4, TTPA, TWNK, UNC119, UNC119B, VCP, VDAC1, VDAC2, VPS13B, VPS36, WASHC2A, WASHC2C, WDFY3, WDR45, WDR45B, WIPI1, WIPI2, ZFYVE19, ZFYVE26